Possible Homo sapiens genes, matched automatically to the figure's text: TLR2, HSPA1A, HMGB1

Caption: Toll-like receptor 2’s signalling pathways contributing to hepatocarcinoma. In the absence of TLR2, cells are incapable of responding to an increasing ROS when submitted to DEN. This is the result of an absence of MAPK/NF-κB pathway and an up-regulation of the UPR-JNK pathway. Consequently, cells containing higher ROS and DNA damages have more chances to survive and, HCC develops. In a second stage, where HCC is already established, HMGB1 and HSPA1A released by tumour’s dying cells, through TLR2 stimulation, lead to an NF-κB up-regulation which, in this contest, seems to contribute to tumour’s growth. HCC: Hepatocarcinoma; TLR2: Toll-like receptor 2; ROS: Reactive oxigen species; DEN: Diethylnitrosamine; MAPK: Mitogen-activated protein kinase; NF-κB: Nuclear transcription factor kappa B; UPR: Unfold protein response; JNK: Junamino-terminal kinase; HMGB1: High mobility group box 1; HSPA1A: Heat shock protein A1A.
Paper: Innate immunity and hepatocarcinoma: Can toll-like receptors open the door to oncogenesis?. Jorge André Gomes Lopes, et al. World J Hepatol. 2016 Jan 28;8(3):162-182. PMC4724579, F2
Pathway figure: Toll-like receptor 2’s signalling pathways contributing to hepatocarcinoma
